A compound

Properties
* Formula: C6H6O4
* Exact mass: 142.0266
* Mol weight: 142.11

Reactions
* this compound <=> cis,cis-Muconate (R03959, EC 5.5.1.1)
* this compound <=> 2-Oxo-2,3-dihydrofuran-5-acetate (R04260, EC 5.3.3.4)

Name of this compound: 2,5-Dihydro-5-oxofuran-2-acetate
KEGG compound C04105
Also called: 2-Oxo-2,5-dihydrofuran-5-acetate; Muconolactone; 5-Oxo-2,5-dihydrofuran-2-acetate; 4-Carboxymethyl-4-hydroxyisocrotonolactone

Cross-references
* CAS: 6666-46-2
* PubChem: 6796
* ChEBI: 18080
* NIKKAJI: J1.552.257G
